Organism: Homo sapiens
Location: Cell membrane; Multi-pass membrane protein
General function: Involved in G-protein coupled receptor protein signaling pathway
Specific function: Receptor for thromboxane A2 (TXA2), a potent stimulator of platelet aggregation. The activity of this receptor is mediated by a G-protein that activates a phosphatidylinositol-calcium second messenger system. In the kidney, the binding of TXA2 to glomerular TP receptors causes intense vasoconstriction. Activates phospholipase C. Isoform 1 activates adenylyl cyclase. Isoform 2 inhibits adenylyl cyclase
Domains: 7tm_1 (PF00001)

## Associated metabolites
Calcium; Thromboxane; Thromboxane A2; Ridogrel (PMID 11752352, 8831771, 8289199, 10522750, 9272380, 8697470)

## Gene Ontology
Component: cell part; integral to membrane; intrinsic to membrane; membrane part
Function: thromboxane receptor activity; prostanoid receptor activity; icosanoid receptor activity; g-protein coupled receptor activity; transmembrane receptor activity; receptor activity; molecular transducer activity; signal transducer activity
Process: cell surface receptor linked signaling pathway; g-protein coupled receptor protein signaling pathway; signaling pathway; signaling

## References
PMID 15489334, PMID 15057824, PMID 1825698, PMID 8227091, PMID 8034687, PMID 7896853, PMID 7965765, PMID 8613548, PMID 8246916, PMID 17499743, PMID 19464661, PMID 7929844

Protein: Thromboxane A2 receptor (gene TBXA2R, UniProt P21731, HMDBP02023, locus 19p13.3); also called Prostanoid TP receptor, TXA2-R